The Bacteriocin Immunity Protein (BIP) Family (TC 8.B.43)

Transporter Classification Database family. Class 8: Accessory Factors Involved in Transport; subclass 8.B: Ribosomally synthesized protein/peptide toxins/agonists that target channels and carriers.

The Bacteriocin Immunity Protein (BIP) Family Pediocin-like bacteriocins, also designated class IIa bacteriocins, are ribosomally synthesized antimicrobial peptides targeting species closely related to the producers. They act on the cytoplasmic membranes of Gram-positive cells by dissipating the transmembrane electrical potential through pore formation with the mannose phosphotransferase system (man-PTS) as the target/receptor. Bacteriocin-producing strains also synthesize a cognate immunity protein that protects them against their own bacteriocins. Zhu et al. 2022 reported the cryo-EM structure of the bacteriocin-receptor-immunity ternary complex from Lactobacillus sakei. The complex structure reveals that pediocin-like bacteriocins bind to the same position on the Core domain of the man-PTS, while the C-terminal helical tails of bacteriocins delimit the opening range of the Core domain away from the V-motif domain to facilitate transmembrane pore formation. Upon attack of bacteriocins from the extracellular side, the man-PTS exposes its cytosolic side for recognition of the N-terminal four-helix bundle of the immunity protein. The C-terminal loop of the immunity protein then inserts into the pore and blocks leakage induced by bacteriocins (Zhu et al. 2022).